L-methionyl-L-threonyl-Protein (cpd36611) in ModelSEED biochemistry

formula C9H18N2O3RS, charge 1; SMILES *C(=O)[C@@H](NC(=O)[C@@H]([NH3+])CCSC)[C@@H](C)O

Synonyms: Met-Thr(1+) residue; N-terminal L-methionyl-L-threonine residue; an N-terminal-L-methionyl-L-threonyl-[protein]; methionylthreonyl(1+) residue

MetaCyc L-methionyl-L-threonyl-Protein; ChEBI 133405

Consumed in:
- Acetyl-CoA + L-methionyl-L-threonyl-Protein <=> CoA + H+ (rxn46885)
- H2O + L-methionyl-L-threonyl-Protein <=> L-Methionine + Protein-N-terminal-L-threonine (rxn47052)